RBMY1J: innate immunity interactions
Curated in InnateDB. Organism: Homo sapiens.

EGR1 interacts with RBMY1J (physical association; RBMY1J dna). chromatin immunoprecipitation assay, prostate cancer cell line, PMID 19032775